MNXR206684: reaction in the MetaNetX namespace

Reaction: 3-oxo-10(S)-hydroxy-octadeca-6E,8E,12Z-trienoyl-CoA + H2O = H(+) + CoA + 3-oxo-10(S)-hydroxy-octadeca-6E,8E,12Z-trienoate
Mass and charge balanced.
Compounds:
- 3-oxo-10(S)-hydroxy-octadeca-6E,8E,12Z-trienoyl-CoA (MNXM1560390; vmhM:CE5337), C39H58N7O19P3S, charge -4, SMILES CCCCC/C=C/C[C@H](O)/C=C/C=C/CCC(=O)CC(=O)SCCN=C([O-])CCN=C([O-])[C@@H](O)C(C)(C)COP(=O)(O)OP(=O)(O)OC[C@@H]1O[C@H](N2C=NC3=C(N)N=CN=C32)[C@@H](O)[C@H]1OP(=O)([O-])[O-]
- H2O (WATER; mnx:WATER), H2O, charge 0, SMILES [H]O[H]
- H(+) (MNXM1; mnx:PROTON), H, charge 1, SMILES [H+]
- CoA (MNXM727276; chebi:57287), C21H32N7O16P3S, charge -4, SMILES CC(C)(COP(=O)([O-])OP(=O)([O-])OC[C@H]1O[C@@H](N2C=NC3=C2N=CN=C3N)[C@H](O)[C@@H]1OP(=O)([O-])[O-])[C@@H](O)C(=O)NCCC(=O)NCCS
- 3-oxo-10(S)-hydroxy-octadeca-6E,8E,12Z-trienoate (MNXM728925; biggM:CE5319), C18H27O4, charge -1, SMILES CCCCC/C=C\C[C@H](O)/C=C/C=C/CCC(=O)CC(=O)[O-]

The same reaction in each source database:
- VMH RE3343C: Water + 3-oxo-10(S)-hydroxy-octadeca-6E,8E,12Z-trienoyl-CoA => h + Coenzyme A + 3-oxo-10(S)-hydroxy-octadeca-6E,8E,12Z-trienoate
- VMH RE3343M: Water + 3-oxo-10(S)-hydroxy-octadeca-6E,8E,12Z-trienoyl-CoA => h + Coenzyme A + 3-oxo-10(S)-hydroxy-octadeca-6E,8E,12Z-trienoate
- VMH RE3343X: Water + 3-oxo-10(S)-hydroxy-octadeca-6E,8E,12Z-trienoyl-CoA => h + Coenzyme A + 3-oxo-10(S)-hydroxy-octadeca-6E,8E,12Z-trienoate
